EC 1.14.20.1: deacetoxycephalosporin-C synthase (BRENDA) (part 4 of 5)

Liras, P.; Demain, A.L. Enzymology of beta-lactam compounds with cephem structure produced by actinomycete (2009), Methods Enzymol., 458, 401-429.
Organisms: Actinomyces sp., Amycolatopsis lactamdurans, Amycolatopsis lactamdurans NRRL3802, Streptomyces clavuligerus, Streptomyces clavuligerus ATCC 27064
Protein: strain ATCC27064 [Streptomyces clavuligerus, Streptomyces clavuligerus ATCC 27064]
Natural substrates and products: does not use isopenicillin N or 6-aminopenicillanic acid as substrates, the natural enzyme is only able to use 2-oxoglutarate but not 2-ketobutyrate, 3-ketoadipate, 2-ketohexanoic acid, or 2-keto-4-methylpentanoic acid as cosubstrates [Amycolatopsis lactamdurans, Streptomyces clavuligerus, Amycolatopsis lactamdurans NRRL3802, Streptomyces clavuligerus ATCC 27064]; N-adipyl-6-aminopenicillanic acid + 2-oxoglutarate + O2 -> N7-adipylaminodeacetoxycephalosporanic acid + succinate + CO2 + H2O [Amycolatopsis lactamdurans, Streptomyces clavuligerus, Amycolatopsis lactamdurans NRRL3802, Streptomyces clavuligerus ATCC 27064]; penicillin N + 2-oxoglutarate + O2 -> deacetoxycephalosporin C + succinate + CO2 + H2O [Amycolatopsis lactamdurans, Streptomyces clavuligerus, Amycolatopsis lactamdurans NRRL3802, Streptomyces clavuligerus ATCC 27064]; penicillin N + 2-oxoglutarate + O2 -> deacetoxycephalosporin C + succinate + CO2 + H2O (ring expansion of penicillin N to a six member cephem ring, the natural enzyme is only able to use 2-oxoglutarate but not 2-oxobutyrate, 3-oxoadipate, 2-oxohexanoic acid or 2-oxo-4-methylpentanoic acid as cosubstrates) [Actinomyces sp.]
Metals and ions: Fe2+ (essential fpr DAOC synthase activity) [Actinomyces sp.]; Fe2+ (required, cannot be substituted by other divalent metal ions) [Amycolatopsis lactamdurans, Streptomyces clavuligerus]
Activators (+): ascorbate (reducing agent stimulates DAOC synthase activity) [Actinomyces sp.]; ascorbate (stimulated and stabilized by ascorbate) [Amycolatopsis lactamdurans, Streptomyces clavuligerus]; dithiothreitol (stimulated and stabilized by dithiothreitol) [Amycolatopsis lactamdurans, Streptomyces clavuligerus]; DTT (reducing agent stimulates DAOC synthase activity) [Actinomyces sp.]
KM: KM-value of Fe2+ is 0.071 mM [Actinomyces sp.]; 0.003 mM for 2-oxoglutarate [Amycolatopsis lactamdurans, Actinomyces sp.]; 0.052 mM for Penicillin N [Amycolatopsis lactamdurans, Actinomyces sp.]
Variants: mutations to obtain a wider substrate specificity for DAOCS are very important since modification of the DAOCS activity to accept hydrophobic penicillins is of great industrial interest [Actinomyces sp.]
Subunits: monomer (1 * 28900, recombinant enzyme) [Streptomyces clavuligerus]; monomer (DAOC synthase, recombinant DAOCS of Streptomyces clavuligerus is a monomer but is in equilibrium with a trimeric form of 92900 Da) [Actinomyces sp.]; trimer (3 * 30966, DAOCS is in equilibrium with a trimeric form which is the form that crystallizes) [Streptomyces clavuligerus]
Molecular weight: 28900 Da (DAOCS monomer from Streptomyces) [Actinomyces sp.]; 28900 Da (1 * 28900, recombinant enzyme) [Streptomyces clavuligerus]; 30966 Da (3 * 30966, DAOCS is in equilibrium with a trimeric form which is the form that crystallizes) [Streptomyces clavuligerus]
Crystal structure: crystal structure of the DAOC synthase is in trimeric form, C-terminal end of the protein is responsible for the oligomerization process, addition of Fe2+ or 2-oxoglutarate shifts the equilibrium toward the monomeric form that appears to be the active form in solution [Actinomyces sp.]
Cloning: expressed in Escherichia coli [Amycolatopsis lactamdurans, Streptomyces clavuligerus, Actinomyces sp.]
Application: biotechnology (production of beta-lactam antibiotics) [Actinomyces sp.]
Names used: DAOC synthase [Actinomyces sp.]; DAOCS [Amycolatopsis lactamdurans, Streptomyces clavuligerus, Actinomyces sp.]; deacetoxycephalosporin C synthase [Amycolatopsis lactamdurans, Streptomyces clavuligerus]; deacetoxycephalosporin-C synthase [Actinomyces sp.]; expendase [Actinomyces sp.]

Wu, X.B.; Tian, X.Y.; Ji, J.J.; Wu, W.B.; Fan, K.Q.; Yang, K.Q. Saturation mutagenesis of Acremonium chrysogenum deacetoxy/deacetylcephalosporin C synthase R308 site confirms its role in controlling substrate specificity (2011), Biotechnol. Lett., 33, 805-812.
Organisms: Acremonium chrysogenum
Natural substrates and products: deacetoxycephalosporin C + 2-oxoglutarate + O2 -> deacetylcephalosporin C + succinate + CO2 + H2O; a bifunctional enzyme that catalyzes both the ring-expansion of penicillin N to deacetoxycephalosporin C and the hydroxylation of the latter to deacetylcephalosporin C; penicillin N + 2-oxoglutarate + O2 -> deacetoxycephalosporin C + succinate + CO2 + H2O
Substrates and products: 6-aminopenicillanic acid + 2-oxoglutarate + O2 -> ? + succinate + CO2 + H2O; amoxicillin + 2-oxoglutarate + O2 -> ? + succinate + CO2 + H2O; ampicillin + 2-oxoglutarate + O2 -> ? + succinate + CO2 + H2O; carbenicillin + 2-oxoglutarate + O2 -> ? + succinate + CO2 + H2O; role of residue R308 in controlling substrate selectivity, substrate specificity of wild-type and mutant enzymes, overview; penicillin G + 2-oxoglutarate + O2 -> phenylacetyl-7-aminodeacetoxycephalosporanic acid + succinate + CO2 + H2O; penicillin V + 2-oxoglutarate + O2 -> ? + succinate + CO2 + H2O
KM: 1.9 mM for penicillin G (wild-type enzyme, pH not specified in the publication, temperature not specified in the publication); 8.2 mM for penicillin G (mutant R308I, pH not specified in the publication, temperature not specified in the publication); 11 mM for penicillin G (mutant R308L, pH not specified in the publication, temperature not specified in the publication)
kcat: 0.0057 s-1 for penicillin G (wild-type enzyme, pH not specified in the publication, temperature not specified in the publication); 0.048 s-1 for penicillin G (mutant R308L, pH not specified in the publication, temperature not specified in the publication); 0.069 s-1 for penicillin G (mutant R308I, pH not specified in the publication, temperature not specified in the publication)
kcat/KM: 0.003 mM-1 s-1 for penicillin G (wild-type enzyme, pH not specified in the publication, temperature not specified in the publication); 0.0045 mM-1 s-1 for penicillin G (mutant R308L, pH not specified in the publication, temperature not specified in the publication); 0.0085 mM-1 s-1 for penicillin G (mutant R308I, pH not specified in the publication, temperature not specified in the publication)
Specific activity: relative activities of wild-type and R308 mutants with penicillin variants and analogue substrates, overview
Variants: R308A (site-directed mutagenesis, the mutant shows altered substrate specificity compared to the wild-type enzyme); R308C (site-directed mutagenesis, the mutant shows altered substrate specificity compared to the wild-type enzyme); R308D (site-directed mutagenesis, the mutant shows altered substrate specificity compared to the wild-type enzyme); R308E (site-directed mutagenesis, the mutant shows altered substrate specificity compared to the wild-type enzyme); R308F (site-directed mutagenesis, the mutant shows altered substrate specificity compared to the wild-type enzyme); R308G (site-directed mutagenesis, the mutant shows altered substrate specificity compared to the wild-type enzyme); R308H (site-directed mutagenesis, the mutant shows altered substrate specificity compared to the wild-type enzyme); R308I (site-directed mutagenesis, the mutant shows significant improvement in the ability to convert penicillin analogues compared to the wild-type enzyme. The mutant shows the highest reactivity for penicillin G, with 3fold increase in kcat/Km ratio and 7fold increase in relative activity); R308K (site-directed mutagenesis, the mutant shows altered substrate specificity compared to the wild-type enzyme); R308L (site-directed mutagenesis, the mutant shows significant improvement in the ability to convert penicillin analogues compared to the wild-type enzyme); R308M (site-directed mutagenesis, the mutant shows altered substrate specificity compared to the wild-type enzyme); R308N (site-directed mutagenesis, the mutant shows altered substrate specificity compared to the wild-type enzyme); R308P (site-directed mutagenesis, the mutant shows altered substrate specificity compared to the wild-type enzyme); R308Q (site-directed mutagenesis, the mutant shows altered substrate specificity compared to the wild-type enzyme); R308S (site-directed mutagenesis, the mutant shows altered substrate specificity compared to the wild-type enzyme); R308T (site-directed mutagenesis, the mutant shows significant improvement in the ability to convert penicillin analogues compared to the wild-type enzyme); R308V (site-directed mutagenesis, the mutant shows significant improvement in the ability to convert penicillin analogues compared to the wild-type enzyme); R308W (site-directed mutagenesis, the mutant shows altered substrate specificity compared to the wild-type enzyme); R308Y (site-directed mutagenesis, the mutant shows altered substrate specificity compared to the wild-type enzyme)
Names used: acDAOC/DACS; deacetoxy/deacetylcephalosporin C synthase

Chin, H.; Goh, K.; Teo, K.; Chan, M.; Lee, S.; Ong, L. Predicting the catalytic sites of Streptomyces clavuligerus deacetylcephalosporin C synthase and clavaminate synthase 2 (2011), Afr. J. Microbiol. Res., 5, 3357-3366.
Organisms: Streptomyces clavuligerus
Protein: cefE (P18548) (gene cefE)
Metals and ions: Fe2+ required, residues M180 and I305 are involved in Fe2+-binding
Function: evolution DAOCS is classified to the 2-oxoglutarate-Fe(II)-dioxygenase superfamily; structure simulations, docking, and modeling, active site prediction, residues R162, F164, M180, L204, V245, V262, F264, and I305 are involved in 2-oxoglutarate binding, overview
Cloning: gene cefE
Names used: DAOCS; deacetoxycephalosporin C synthase

Ji, J.; Fan, K.; Tian, X.; Zhang, X.; Zhang, Y.; Yang, K. Iterative combinatorial mutagenesis as an effective strategy for generation of deacetoxycephalosporin C synthase with improved activity toward penicillin G (2012), Appl. Environ. Microbiol., 78, 7809-7812.
Organisms: Streptomyces clavuligerus
Natural substrates and products: penicillin N + 2-oxoglutarate + O2 -> deacetoxycephalosporin C + succinate + CO2 + H2O (the enzyme catalyzes the ring expansion of penicillin substrates into a ring-expanded product to produce cephamycin C)
Substrates and products: penicillin G + 2-oxoglutarate + O2 -> phenylacetyl-7-aminodeacetoxycephalosporanic acid + succinate + CO2 + H2O; penicillin N + 2-oxoglutarate + O2 -> deacetoxycephalosporin C + succinate + CO2 + H2O
KM: 1.6 mM for penicillin G (mutant C155Y/Y184H/V275I/C281Y, pH and temperature not specified in the publication); 1.62 mM for penicillin G (mutant I305M/S261M, pH and temperature not specified in the publication); 1.92 mM for penicillin G (mutantI305M/T213V/M73T, pH and temperature not specified in the publication); 2.1 mM for penicillin G (mutant I305L, pH and temperature not specified in the publication); 2.49 mM for penicillin G (mutant I305M/T213V/S261M, pH and temperature not specified in the publication); 3.22 mM for penicillin G (mutant I305M/T213V, pH and temperature not specified in the publication); 3.58 mM for penicillin G (mutant I305M, pH and temperature not specified in the publication); 14.38 mM for penicillin G (wild-type enzyme, pH and temperature not specified in the publication)
kcat: 0.054 s-1 for penicillin G (wild-type enzyme, pH and temperature not specified in the publication); 0.23 s-1 for penicillin G (mutant C155Y/Y184H/V275I/C281Y, pH and temperature not specified in the publication); 0.37 s-1 for penicillin G (mutant I305L, pH and temperature not specified in the publication); 0.537 s-1 for penicillin G (mutant I305M/S261M, pH and temperature not specified in the publication); 0.589 s-1 for penicillin G (mutantI305M/T213V/M73T, pH and temperature not specified in the publication); 0.65 s-1 for penicillin G (mutant I305M, pH and temperature not specified in the publication); 0.654 s-1 for penicillin G (mutant I305M/T213V, pH and temperature not specified in the publication); 0.668 s-1 for penicillin G (mutant I305M/T213V/S261M, pH and temperature not specified in the publication)
kcat/KM: 0.004 mM-1 s-1 for penicillin G (wild-type enzyme, pH and temperature not specified in the publication); 0.144 mM-1 s-1 for penicillin G (mutant C155Y/Y184H/V275I/C281Y, pH and temperature not specified in the publication); 0.176 mM-1 s-1 for penicillin G (mutant I305L, pH and temperature not specified in the publication); 0.182 mM-1 s-1 for penicillin G (mutant I305M, pH and temperature not specified in the publication); 0.203 mM-1 s-1 for penicillin G (mutant I305M/T213V, pH and temperature not specified in the publication); 0.268 mM-1 s-1 for penicillin G (mutant I305M/T213V/S261M, pH and temperature not specified in the publication); 0.307 mM-1 s-1 for penicillin G (mutantI305M/T213V/M73T, pH and temperature not specified in the publication); 0.332 mM-1 s-1 for penicillin G (mutant I305M/S261M, pH and temperature not specified in the publication)
Variants: C155Y (site-directed mutagenesis); C155Y/Y184H/V275I/C281Y (site-directed mutagenesis, the mutant shows increased activity with penicillin G compared to the wild-type enzyme); C281Y (site-directed mutagenesis); I305L (site-directed mutagenesis, the mutant shows increased activity with penicillin G compared to the wild-type enzyme); I305M (site-directed mutagenesis, the mutant shows increased activity with penicillin G compared to the wild-type enzyme); I305M/S261M (site-directed mutagenesis, the mutant shows increased activity with penicillin G compared to the wild-type enzyme); I305M/T213V (site-directed mutagenesis, the mutant shows increased activity with penicillin G compared to the wild-type enzyme); I305M/T213V/M73T (site-directed mutagenesis, the mutant shows increased activity with penicillin G compared to the wild-type enzyme); I305M/T213V/S261M (site-directed mutagenesis, the mutant shows increased activity with penicillin G compared to the wild-type enzyme); M73T (site-directed mutagenesis); since the natural substrate of the enzyme, penicillin N, is not available in large quantities, engineering of a scDAOCS capable of converting the cheap and easily available substrate penicillin G is valuable for large-scale production of 7-aminodeacetoxycephalosporanic acid, 7-ADCA; N304K (site-directed mutagenesis); Q126M (site-directed mutagenesis); S261A (site-directed mutagenesis); S261M (site-directed mutagenesis); T213V (site-directed mutagenesis); V275I (site-directed mutagenesis); Y184H (site-directed mutagenesis)
Names used: DAOCS

Ji, J.; Tian, X.; Fan, K.; Yang, K. New strategy of site-directed mutagenesis identifies new sites to improve Streptomyces clavuligerus deacetoxycephalosporin C synthase activity toward penicillin G (2012), Appl. Microbiol. Biotechnol., 93, 2395-2401.
Organisms: Streptomyces clavuligerus, Streptomyces clavuligerus ATCC 27064
Natural substrates and products: Streptomyces clavuligerus deacetoxycephalosporin C synthase is an iron- and 2-ketoglutarate-dependent oxidase, with the ability to catalyze the ring expansion reaction of penicillins, which converts the thiazolidine ring in penicillins to the dihydrothiazine ring. scDAOCS converts its natural substrate, penicillin N, whereas it has very low activity on the bulk and cheap penicillins such as penicillin G [Streptomyces clavuligerus, Streptomyces clavuligerus ATCC 27064]; penicillin N + 2-oxoglutarate + O2 -> deacetoxycephalosporin C + succinate + CO2 + H2O (the enzyme catalyzes the ring expansion of penicillin substrates into a ring-expanded product to eventually produce cephamycin C) [Streptomyces clavuligerus, Streptomyces clavuligerus ATCC 27064]
Substrates and products: penicillin G + 2-oxoglutarate + O2 -> phenylacetyl-7-aminodeacetoxycephalosporanic acid + succinate + CO2 + H2O [Streptomyces clavuligerus, Streptomyces clavuligerus ATCC 27064]; penicillin N + 2-oxoglutarate + O2 -> deacetoxycephalosporin C + succinate + CO2 + H2O [Streptomyces clavuligerus, Streptomyces clavuligerus ATCC 27064]
Metals and ions: Iron (dependent on) [Streptomyces clavuligerus]
KM: 4.71 mM for penicillin G (recombinant mutant Y184A, pH not specified in the publication, 30°C) [Streptomyces clavuligerus]; 5.28 mM for penicillin G (recombinant mutant S261A, pH not specified in the publication, 30°C) [Streptomyces clavuligerus]; 9.9 mM for penicillin G (recombinant mutant T213V, pH not specified in the publication, 30°C) [Streptomyces clavuligerus]; 14.38 mM for penicillin G (recombinant wild-type enzyme, pH not specified in the publication, 30°C) [Streptomyces clavuligerus]; 41.16 mM for penicillin G (recombinant mutant Q126M, pH not specified in the publication, 30°C) [Streptomyces clavuligerus]; 48.1 mM for penicillin G (recombinant mutant S261M, pH not specified in the publication, 30°C) [Streptomyces clavuligerus]
kcat: 0.054 s-1 for penicillin G (recombinant wild-type enzyme, pH not specified in the publication, 30°C) [Streptomyces clavuligerus]; 0.057 s-1 for penicillin G (recombinant mutant T213V, pH not specified in the publication, 30°C) [Streptomyces clavuligerus]; 0.064 s-1 for penicillin G (recombinant mutant S261A, pH not specified in the publication, 30°C) [Streptomyces clavuligerus]; 0.081 s-1 for penicillin G (recombinant mutant Y184A, pH not specified in the publication, 30°C) [Streptomyces clavuligerus]; 0.225 s-1 for penicillin G (recombinant mutant Q126M, pH not specified in the publication, 30°C) [Streptomyces clavuligerus]; 0.433 s-1 for penicillin G (recombinant mutant S261M, pH not specified in the publication, 30°C) [Streptomyces clavuligerus]
kcat/KM: 0.0038 mM-1 s-1 for penicillin G (recombinant wild-type enzyme, pH not specified in the publication, 30°C) [Streptomyces clavuligerus]; 0.0055 mM-1 s-1 for penicillin G (recombinant mutant Q126M, pH not specified in the publication, 30°C) [Streptomyces clavuligerus]; 0.0058 mM-1 s-1 for penicillin G (recombinant mutant T213V, pH not specified in the publication, 30°C) [Streptomyces clavuligerus]; 0.009 mM-1 s-1 for penicillin G (recombinant mutant S261M, pH not specified in the publication, 30°C) [Streptomyces clavuligerus]; 0.0119 mM-1 s-1 for penicillin G (recombinant mutant S261A, pH not specified in the publication, 30°C) [Streptomyces clavuligerus]; 0.0171 mM-1 s-1 for penicillin G (recombinant mutant Y184A, pH not specified in the publication, 30°C) [Streptomyces clavuligerus]
Specific activity: 11.89 µmol/min/mg (recombinant mutant S261I, pH not specified in the publication, 30°C) [Streptomyces clavuligerus]; 13.44 µmol/min/mg (recombinant mutant C37S, pH not specified in the publication, 30°C) [Streptomyces clavuligerus]; 16.87 µmol/min/mg (recombinant mutant T42A, pH not specified in the publication, 30°C) [Streptomyces clavuligerus]; 20.03 µmol/min/mg (recombinant mutant A61E, pH not specified in the publication, 30°C) [Streptomyces clavuligerus]; 22.06 µmol/min/mg (recombinant mutant S261V, pH not specified in the publication, 30°C) [Streptomyces clavuligerus]; 30.86 µmol/min/mg (recombinant mutant S261L, pH not specified in the publication, 30°C) [Streptomyces clavuligerus]; 31.38 µmol/min/mg (recombinant mutant Y184L, pH not specified in the publication, 30°C) [Streptomyces clavuligerus]; 33.51 µmol/min/mg (recombinant mutant Y184M, pH not specified in the publication, 30°C) [Streptomyces clavuligerus]; 36.12 µmol/min/mg (recombinant mutant Y184I, pH not specified in the publication, 30°C) [Streptomyces clavuligerus]; 49.12 µmol/min/mg (recombinant mutant S59T, pH not specified in the publication, 30°C) [Streptomyces clavuligerus]; 56.84 µmol/min/mg (recombinant wild-type enzyme, pH not specified in the publication, 30°C) [Streptomyces clavuligerus]; 71.7 µmol/min/mg (recombinant mutant Q126M, pH not specified in the publication, 30°C) [Streptomyces clavuligerus]; 80.68 µmol/min/mg (recombinant mutant T213V, pH not specified in the publication, 30°C) [Streptomyces clavuligerus]; 90.04 µmol/min/mg (recombinant mutant S261M, pH not specified in the publication, 30°C) [Streptomyces clavuligerus]; 98 µmol/min/mg (recombinant mutant S261A, pH not specified in the publication, 30°C) [Streptomyces clavuligerus]; 160 µmol/min/mg (recombinant mutant Y184A, pH not specified in the publication, 30°C) [Streptomyces clavuligerus]
Variants: A61E (site-directed mutagenesis, the mutant shows reduced activity compared to the wild-type) [Streptomyces clavuligerus]; C37S (site-directed mutagenesis, the mutant shows reduced activity compared to the wild-type) [Streptomyces clavuligerus]; since the natural substrate of the enzyme, penicillin N, is not available in large quantities, engineering of a scDAOCS capable of converting the cheap and easily available substrate penicillin G is valuable for large-scale production of 7-aminodeacetoxycephalosporanic acid, 7-ADCA. Ten sites, Y184, V245, S261, C37, T42, V51, S59, A61, Q126, and T213, are mutated to 21 point mutants [Streptomyces clavuligerus]; Q126M (site-directed mutagenesis, the mutant shows activity increased to 281.5% with penicillin G compared to the wild-type) [Streptomyces clavuligerus]; S261A (site-directed mutagenesis, the mutant shows activity increased to 128.8% with penicillin G compared to the wild-type) [Streptomyces clavuligerus]; S261I (site-directed mutagenesis, the mutant shows reduced activity compared to the wild-type) [Streptomyces clavuligerus]; S261L (site-directed mutagenesis, the mutant shows reduced activity compared to the wild-type) [Streptomyces clavuligerus]; S261M (site-directed mutagenesis, the mutant shows activity increased to 158.4% with penicillin G compared to the wild-type) [Streptomyces clavuligerus]; S261V (site-directed mutagenesis, the mutant shows reduced activity compared to the wild-type) [Streptomyces clavuligerus]; S59T (site-directed mutagenesis, the mutant shows reduced activity compared to the wild-type) [Streptomyces clavuligerus]; T213V (site-directed mutagenesis, the mutant shows activity increased to 172.4% with penicillin G compared to the wild-type) [Streptomyces clavuligerus]; T42A (site-directed mutagenesis, the mutant shows reduced activity compared to the wild-type) [Streptomyces clavuligerus]; V245H (site-directed mutagenesis, inactive mutant) [Streptomyces clavuligerus]; V245K (site-directed mutagenesis, inactive mutant) [Streptomyces clavuligerus]; V245R (site-directed mutagenesis, inactive mutant) [Streptomyces clavuligerus]; V51A (site-directed mutagenesis, the mutant shows reduced activity compared to the wild-type) [Streptomyces clavuligerus]; Y184A (site-directed mutagenesis, the mutant shows activity increased to 143.9% with penicillin G compared to the wild-type) [Streptomyces clavuligerus]; Y184F (site-directed mutagenesis, inactive mutant) [Streptomyces clavuligerus]; Y184I (site-directed mutagenesis, the mutant shows reduced activity compared to the wild-type) [Streptomyces clavuligerus]; Y184L (site-directed mutagenesis, the mutant shows reduced activity compared to the wild-type) [Streptomyces clavuligerus]; Y184M (site-directed mutagenesis, the mutant shows reduced activity compared to the wild-type) [Streptomyces clavuligerus]; Y184V (site-directed mutagenesis, inactive mutant) [Streptomyces clavuligerus]
Temperature optimum: 30 °C (assay at) [Streptomyces clavuligerus]
Cloning: expression of wild-type and mutant enzymes in Escherichia coli strain BL21 [Streptomyces clavuligerus]
Purification: soluble recombinant wild-type and mutant enzymes from Escherichia coli strain BL21 by anion exchange chromatography and gel filtration [Streptomyces clavuligerus]

An, Y.; Dong, H.; Liu, G. Expression of cefF significantly decreased deacetoxycephalosporin C formation during cephalosporin C production in Acremonium chrysogenum (2012), J. Ind. Microbiol. Biotechnol., 39, 269-274.
Organisms: Acremonium chrysogenum, Acremonium chrysogenum CGMCC3.3795
Protein: CEFEF (P11935) (formerly Cephalosporium acremonium, gene cefEF) [Acremonium chrysogenum, Acremonium chrysogenum CGMCC3.3795]
Natural substrates and products: penicillin N + 2-oxoglutarate + O2 -> deacetoxycephalosporin C + succinate + CO2 + H2O [Acremonium chrysogenum, Acremonium chrysogenum CGMCC3.3795]
Substrates and products: penicillin N + 2-oxoglutarate + O2 -> deacetoxycephalosporin C + succinate + CO2 + H2O [Acremonium chrysogenum, Acremonium chrysogenum CGMCC3.3795]
Metals and ions: Fe2+ required [Acremonium chrysogenum]
Function: metabolism the enzyme from Acremonium chrysogenum is bifunctional and catalyzes both the synthesis of deacetoxycephalosporin C from penicillin N, EC 1.14.20.1, as well as the hydroxylation of deacetoxycephalosporin C to deacetylcephalosporin C, EC 1.14.11.26. The activities are located on two different domains Acremonium chrysogenum [Acremonium chrysogenum]; additional recombinant expression of gene cefF from Streptomyces clavuligerus in Acremonium chrysogenum strain CGMCC3.3795 leads to a reduction of the content of deacetoxycephalosporin C in the cephalosporin C fermentation broth, quantitative PCR expression analysis, overview Acremonium chrysogenum [Acremonium chrysogenum]
Cloning: gene cefEF [Acremonium chrysogenum]
Names used: Cephalosporin biosynthesis expandase/hydroxylase UniProt [Acremonium chrysogenum]; DAOC/DAC synthase [Acremonium chrysogenum]

Tarhonskaya, H.; Szoelloessi, A.; Leung, I.K.; Bush, J.T.; Henry, L.; Chowdhury, R.; Iqbal, A.; Claridge, T.D.; Schofield, C.J.; Flashman, E. Studies on deacetoxycephalosporin C synthase support a consensus mechanism for 2-oxoglutarate dependent oxygenases (2014), Biochemistry, 53, 2483-2493 .
Organisms: Streptomyces clavuligerus, Streptomyces clavuligerus ATCC 27064
Protein: cefE (P18548) [Streptomyces clavuligerus, Streptomyces clavuligerus ATCC 27064]
Reaction and mechanism: penicillin N + 2-oxoglutarate + O2 = deacetoxycephalosporin C + succinate + CO2 + H2O (ping pong reaction mechanism, analysis, overview) [Streptomyces clavuligerus]
Natural substrates and products: penicillin N + 2-oxoglutarate + O2 -> deacetoxycephalosporin C + succinate + CO2 + H2O [Streptomyces clavuligerus, Streptomyces clavuligerus ATCC 27064]
Substrates and products: penicillin N + 2-oxoglutarate + O2 -> deacetoxycephalosporin C + succinate + CO2 + H2O (DAOCS-catalyzed penicillin N ring expansion, NMR structure analysis, overview) [Streptomyces clavuligerus, Streptomyces clavuligerus ATCC 27064]
Metals and ions: Fe2+ (dependent on, required for catalysis) [Streptomyces clavuligerus]
Activators (+): ascorbate (required) [Streptomyces clavuligerus]
KM: pre-steady-state and steady-state kinetics, rapid quench flow and stopped-flow kinetics [Streptomyces clavuligerus]
Function: evolution (the enzyme is a member of the 2-oxoglutarate oxygenase superfamily, the members have substantially conserved active sites and are proposed to employ a consensus mechanism proceeding via formation of an enzyme·Fe(II)-2OG-substrate ternary complex) [Streptomyces clavuligerus]; determination of formation of a DAOCS·Fe(II)-2OG-penicillin N complex by nondenaturing ESI-MS analyses [Streptomyces clavuligerus]; physiological function (deacetoxycephalosporin C synthase (DAOCS) catalyzes the oxidative ring expansion of penicillin N (penN) to give deacetoxycephalosporin C (DAOC), which is the committed step in the biosynthesis of the clinically important cephalosporin antibiotics. The enzyme from Streptomyces clavuligerus shows an unusual ping-pong mechanism, which is significantly different from other members of the 2OG oxygenase superfamily) [Streptomyces clavuligerus]
pH optimum: 7.5 (assay at) [Streptomyces clavuligerus]
Cloning: gene efeE, recombinant expression in Escherichia coli strain BL21(DE3) [Streptomyces clavuligerus]
Names used: cefE [Streptomyces clavuligerus]; DAOCS [Streptomyces clavuligerus]; deacetoxycephalosporin C synthase [Streptomyces clavuligerus]

Fan, K.; Lin, B.; Tao, Y.; Yang, K. Engineering deacetoxycephalosporin C synthase as a catalyst for the bioconversion of penicillins (2017), J. Ind. Microbiol. Biotechnol., 44, 705-710 .
Organisms: Acremonium chrysogenum, Amycolatopsis lactamdurans, Streptomyces clavuligerus, Streptomyces clavuligerus ATCC 27064
Protein: CEFEF (P11935) (i.e. Cephalosporium acremonium) [Acremonium chrysogenum]; cefE (Q03047) [Amycolatopsis lactamdurans]; cefE (P18548) [Streptomyces clavuligerus, Streptomyces clavuligerus ATCC 27064]
Natural substrates and products: penicillin N + 2-oxoglutarate + O2 -> deacetoxycephalosporin C + succinate + CO2 + H2O [Streptomyces clavuligerus, Acremonium chrysogenum, Amycolatopsis lactamdurans, Streptomyces clavuligerus ATCC 27064]
Substrates and products: purified recombinant enzyme DAOCS expressed in Escherichia coli catalyzes the ring expansion of penicillin N but shows no hydroxylation activity for DAOC, EC 1.14.11.26 [Streptomyces clavuligerus, Streptomyces clavuligerus ATCC 27064]; penicillin G + 2-oxoglutarate + O2 -> 7-phenylacetylaminocephalosporanate + succinate + CO2 + H2O [Streptomyces clavuligerus, Acremonium chrysogenum, Amycolatopsis lactamdurans, Streptomyces clavuligerus ATCC 27064]; penicillin N + 2-oxoglutarate + O2 -> deacetoxycephalosporin C + succinate + CO2 + H2O (ring expansion of penicillin N) [Streptomyces clavuligerus, Streptomyces clavuligerus ATCC 27064]
Metals and ions: Fe2+ (dependent on, required for catalysis) [Streptomyces clavuligerus, Acremonium chrysogenum, Amycolatopsis lactamdurans]
Activators (+): ascorbate (required) [Streptomyces clavuligerus, Acremonium chrysogenum, Amycolatopsis lactamdurans]
Function: evolution (the enzyme belongs to the iron- and 2-oxoglutarate-dependent oxidases) [Streptomyces clavuligerus, Acremonium chrysogenum, Amycolatopsis lactamdurans]; physiological function (Cephalosporium acremonium expandase is a bifunctional enzyme, penicillin expandase, which catalyzes the ring expansion of penicillin N and the hydroxylation of deacetoxycephalosporin C (DAOC) to deacetylcephalosporin C (DAC). 2-oxoglutarate, Fe2+ and O2 are required for its catalytic activity. The enzyme is encoded by gene cefEF) [Acremonium chrysogenum]; physiological function (Cephalosporium acremonium expandase is a bifunctional enzyme, which catalyzes the ring expansion of penicillin N and the hydroxylation of deacetoxycephalosporin C (DAOC) to deacetylcephalosporin C (DAC). 2-oxoglutarate, Fe2+ and O2 are required for its catalytic activity. The enzyme is encoded by gene cefEF) [Amycolatopsis lactamdurans]
Variants: C155Y/Y184H/S261M/V275I/C281Y/I305M (site-directed mutagenesis, the mutant shows 87fold increased kcat/Km for penicillin G compared to the wild-type) [Streptomyces clavuligerus]; C155Y/Y184H/V275I/C281Y (site-directed mutagenesis, quaternary mutant from error-prone PCR, the mutant shows 41fold increased kcat/Km for penicillin G compared to the wild-type) [Streptomyces clavuligerus]; M73T/C155Y/Y184H/T213V/V275I/C281Y/I305M (site-directed mutagenesis, the mutant shows 22fold increased specific activity and 81fold increased kcat/Km for penicillin G compared to the wild-type) [Streptomyces clavuligerus]; rational mutational approach to generate an engineered strain for enhanced production of from penicillin G, e.g. mutant FF8 from gene shuffling with 118fold increase in kcat/Km [Streptomyces clavuligerus]; recombinant expression of Streptomyces clavuligerus scDAOCS in a cefEF-disrupted cephalosporin C production Acremonium chrysogenum strain, which converts penicillin N accumulated in the disruption strain to deacetoxycephalosporin C [Acremonium chrysogenum]
Cloning: gene cefE, recombinant expression in Escherichia coli BW25311. Recombinant expression of a hybrid enzyme,with parts from the enzymes of Streptomyces clavuligerus and Nocardia lactamdurans, in Streptomyces lividans strain W25, the recombinant enzyme is capable of converting penicillin G to G-7-aminodeacetoxycephalosporanic acid (G-7-ADCA) [Amycolatopsis lactamdurans]; gene cefE, recombinant expression in Escherichia coli strain BW25311, functional recombinant expression of scDAOCS in Penicillium chrysogenum leading to expandase activity for penicillin N in the transfected cells. But only penicillin V is produced under the fermentation conditions, indicating that the industrial application of DAOCS is restricted by its low activities toward penicillin analogues other than penicillin N. In Penicillium chrysogenum strains expressing scDAOCS, a fermentation process is developed to produce adipyl-7-ADCA and adipyl-7-ACA, which can be converted to 7-ADCA and 7-ACA by glutaryl acylase. Recombinant expression of a hybrid enzyme,with parts from the enzymes of Streptomyces clavuligerus and Nocardia lactamdurans, in Streptomyces lividans strain W25, the recombinant enzyme is capable of converting penicillin G to G-7-aminodeacetoxycephalosporanic acid (G-7-ADCA). Recombinant expression of Streptomyces clavuligerus scDAOCS in a cefEF-disrupted cephalosporin C production Acremonium chrysogenum strain, which converts penicillin N accumulated in the disruption strain to deacetoxycephalosporin C [Streptomyces clavuligerus]; gene cefEF, recombinant expression in Escherichia coli, functional recombinant expression of acDAOCS in Penicillium chrysogenum strains leads to a fermentation process developed to produce adipyl-7-ADCA and adipyl-7-ACA, which can be converted to 7-ADCA and 7-ACA by glutaryl acylase [Acremonium chrysogenum]
Purification: recombinant enzyme from Escherichia coli [Streptomyces clavuligerus, Acremonium chrysogenum, Amycolatopsis lactamdurans]
Application: synthesis (bioconversion of penicillins to cephalosporins using deacetoxycephalosporin C synthase (DAOCS) is an alternative and environmentally friendly process for production of 7-aminodeacetoxycephalosporanic acid (7-ADCA), a key intermediate of many clinically useful semisynthetic cephalosporins) [Streptomyces clavuligerus, Acremonium chrysogenum, Amycolatopsis lactamdurans]
Names used: cefE [Streptomyces clavuligerus, Amycolatopsis lactamdurans]; cefEF [Acremonium chrysogenum]; DAOCS [Streptomyces clavuligerus, Acremonium chrysogenum, Amycolatopsis lactamdurans]; deacetoxycephalosporin C synthase [Streptomyces clavuligerus, Acremonium chrysogenum, Amycolatopsis lactamdurans]; expandase [Acremonium chrysogenum]